A compound

[Properties]
- Formula: C20H19NO6
- Exact mass: 369.1212
- Mol weight: 369.37

[Reactions]
- Protopine + [Reduced NADPH---hemoprotein reductase] + Oxygen <=> this compound + [Oxidized NADPH---hemoprotein reductase] + H2O (R04699, EC 1.14.14.98)
- this compound <=> Dihydrosanguinarine + 2 H2O (R04701)

[Pathways]
- Isoquinoline alkaloid biosynthesis (map00950)
- Metabolic pathways (map01100)
- Biosynthesis of secondary metabolites (map01110)

[Modules]
- Sanguinarine biosynthesis, (S)-reticuline => sanguinarine (M00945)

[Classification]
- Phytochemical compounds > Alkaloids > Alkaloids derived from tyrosine > Isoquinoline alkaloids

This compound is 6-Hydroxyprotopine.
KEGG compound C05190

[Cross-references]
- PubChem: 7595
- ChEBI: 17104
- J-GLOBAL: J2.754.865B
